Automatic matches of the figure's words to Homo sapiens gene names (unchecked): TLR7, TLR1, TLR2, IRF3, IRF7, TLR3, TLR5, TLR4, IL36B, IL36A, IL36G
Automatic matches of the figure's words to Mus musculus gene names (unchecked): Tlr7, Tlr1, Tlr2, Irf3, Irf7, Tlr3, Tlr5, Tlr4, Il36b, Il36a, Il36g

Caption: Induction of IL-36 cytokine expression by TLR agonists and pro-inflammatory cytokines. (A) il36 transcription is triggered by the activation of several cell surface TLRs such as TLR1/2, TLR2/6, TLR5 and TLR4. The possible intracellular pathway that induces il36 transcription downstream of TLRs activation involves signaling via IRAK/TRAF and p38/JNK/NFκB, followed by the translocation of AP1 and NFκB to the nucleus. Intracellular TLRs such as TLR3 and TLR7 can also induce il36 transcription. These receptors can activate IRF3/7 which may induce the transcription of il36. (B) il36 expression is induced by several pro-inflammatory cytokines such as IL-1β, TNF-α, IL-17A, IL-18, IFN-γ and IL-36 cytokines. IL-1β-mediated induction of il36 expression via IL1R-IL1AcP involves the ERK/p38/JNK/NFκB signaling and subsequent activation of the transcription factors c-Jun, T-bet and NFκB. The exact pathway via which other cytokines induce il36 transcription has not been determined yet but likely involves similar intracellular signaling molecules.
Paper: Interleukin-36 Cytokines in Infectious and Non-Infectious Lung Diseases. Hernán F. Peñaloza, et al. Front Immunol. 2021;12:754702. PMC8651476, F2
Pathway figure: Interleukin-36 Cytokines in Infectious and Non-Infectious Lung Diseases
